Serine palmitoyltransferase 1

Organism: Homo sapiens
Cofactors: Pyridoxal 5'-phosphate

Subunits
Serine palmitoyltransferase 2 (SPTLC2, UniProt O15270), EC 2.3.1.50. Serine palmitoyltransferase (SPT). The heterodimer formed with LCB1/SPTLC1 constitutes the catalytic core. The composition of the serine palmitoyltransferase (SPT) complex determines the substrate preference. The SPTLC1-SPTLC2-SPTSSA complex shows a strong preference for C16-CoA substrate, while the SPTLC1-SPTLC2-SPTSSB complex displays a preference for C18-CoA substrate.
Serine palmitoyltransferase 1 (SPTLC1, UniProt O15269), EC 2.3.1.50. Serine palmitoyltransferase (SPT). The heterodimer formed with SPTLC2 or SPTLC3 constitutes the catalytic core. The composition of the serine palmitoyltransferase (SPT) complex determines the substrate preference. The SPTLC1-SPTLC2-SPTSSA complex shows a strong preference for C16-CoA substrate, while the SPTLC1-SPTLC3-SPTSSA isozyme uses both C14-CoA and C16-CoA as substrates, with a slight preference for C14-CoA. The SPTLC1-SPTLC2-SPTSSB complex shows a strong preference for C18-CoA substrate, while the SPTLC1-SPTLC3-SPTSSB isozyme displays an ability to use a broader range of acyl-CoAs, without apparent preference.

Reactions catalysed
Palmityl-CoA + L-Serine => 3-Dehydrosphinganine + Carbon dioxide